3-oxo-behenoyl-ACPs (cpd22073) in ModelSEED biochemistry

formula C36H66N3O10PR2S, charge 0; SMILES *[NH2+][C@@H](COP(=O)([O-])OCC(C)(C)[C@@H](O)C(=O)NCCC(=O)NCCSC(=O)CC(=O)CCCCCCCCCCCCCCCCCCC)C(*)=O

Synonyms: a 3-oxo-behenoyl [acyl-carrier-protein]; a 3-oxo-behenoyl-[acp]; a 3-oxodocosanoyl-[acp]

MetaCyc 3-oxo-behenoyl-ACPs

Formed in:
- H+ + Malonyl-CoA + Arachidoyl-ACPs <=> CoA + CO2 + 3-oxo-behenoyl-ACPs (rxn26658, EC 2.3.1.-)
- Icosanoyl-CoA + Malonyl-acyl-carrierprotein- <=> CoA + CO2 + 3-oxo-behenoyl-ACPs (rxn26660, EC 2.3.1.41)
- Malonyl-acyl-carrierprotein- + arachidoyl-CoA <=> CoA + CO2 + 3-oxo-behenoyl-ACPs (rxn38629, EC 2.3.1.41)
- Malonyl-acyl-carrierprotein- + Arachidoyl-ACPs <=> CO2 + ACP + 3-oxo-behenoyl-ACPs (rxn58199)
Consumed in:
- NADPH + H+ + 3-oxo-behenoyl-ACPs <=> NADP + R-3-hydroxybehenoyl-ACPs (rxn26570, EC 1.1.1.100)